MNXR187869: reaction in the MetaNetX namespace

Reaction: (9Z,12Z,15Z)-octadecatrienoyl-containing glycerolipid (MNXM15936) + 2 Oxidized-ferredoxins (MNXM588581) + 2 H2O (WATER) = 2 Reduced-ferredoxins (MNXM681091) + O2 (MNXM735438) + Linoleoyl-[glycerolipid] (MNXM8846)
Not balanced or not checked.

The same reaction in each source database:
- ModelSEED rxn48221: O2 + 2 H+ + Linoleoyl-groups + 2 Reduced-ferredoxins = 2 H2O + Alpha-linolenoyl-groups + 2 Oxidized-ferredoxins
